Caption: Accelerated lipolysis generates acetyl CoA from fatty acids due to impaired pyruvate dehydrogenase (PDH) by hypoxia inducible factor 1α (HIF1α) via pyruvate dehydrogenase kinase (PDK) and possibly directly by ammonia. Cataplerosis of α-ketoglutarate (αKG) by to form glutamate is a metabolic disposal pathway activated in the muscle during hyperammonemia. Lower αKG results in stabilization of HIF1α, decreased mTORC1 activation and decreased tricarboxylic acid (TCA) cycle flux and lower ATP synthesis. These perturbations contribute to lower protein synthesis. Homeostatic responses include the utilization of branched chain amino acids to provide anaplerosis for generate αKG (isoleucine, valine) and acetyl CoA (leucine, isoleucine) with increased transport of branched chain amino acids from circulation for metabolic disposal. Ammonia via a p65NFkB mediated mechanism also activates myostatin that in turn inhibits mTORC1. These metabolic and molecular perturbations contribute to decreased sensitivity to anabolic stimuli (anabolic resistance) that can be potentially reversed by intervention at targeted sites. 1. Long term ammonia lowering strategies. 2. Myostatin blocking agent including antagomirs. 3. L-leucine provides acetyl-CoA, activates mTORC1 and protein synthesis. 4. Glucogenic amino acids can be a source of anaplerotic input to provide succinyl CoA replacing the loss of (cataplerosis) of αKG that is converted to glutamate during hyperammonemia (since skeletal muscle cannot generate urea). 5. Cell permeable esters of αKG are a potential strategy to reverse cataplerosis and a novel method to increase muscle ammonia disposal. 6. Physical activity stimulates mTORC1 via phosphatidic acid.
Paper: Etiology and Management of Muscle Wasting in Chronic Liver Disease. Srinivasan Dasarathy. Curr Opin Gastroenterol. ;32(3):159-165. PMC5653274, F2
Pathway figure: Etiology and Management of Muscle Wasting in Chronic Liver Disease
